SLC6A2-SNCA complex
Homo sapiens, CORUM

Alpha-synuclein modulates noradrenergic signaling, by its interactions with the norepinephrine transporter SLC6A2 (NET).

Functions: regulation of norepinephrine secretion
Cell line: Ltk cells
Purification: affinity chromatography technology
Reference: PMID 17156375

Subunits (2):
- SLC6A2 (solute carrier family 6 member 2): Sodium-dependent noradrenaline transporter
- SNCA (synuclein alpha): Alpha-synuclein
